7-hydroxystaurosporine
Mus musculus, Comparative Toxicogenomics Database, MeSH C054852

Interactions in context:
- [7-hydroxystaurosporine results in decreased activity of [CHEK1 protein co-treated with BSCL2 protein]] inhibits the reaction [Aphidicolin results in increased expression of CHEK2 mRNA] (PMID 22003191)
- [7-hydroxystaurosporine results in decreased activity of [CHEK1 protein co-treated with BSCL2 protein]] inhibits the reaction [Cisplatin results in increased expression of CHEK2 mRNA] (PMID 22003191)
- 7-hydroxystaurosporine inhibits the reaction [diepoxybutane results in increased expression of CDC25C protein modified form] (PMID 25633853)
- 7-hydroxystaurosporine inhibits the reaction [diepoxybutane results in increased expression of CDK1 protein modified form] (PMID 25633853)
- 7-hydroxystaurosporine inhibits the reaction [Camptothecin results in increased expression of CHEK1 mRNA] (PMID 22403396)
- 7-hydroxystaurosporine inhibits the reaction [Camptothecin results in increased phosphorylation of CHEK1 protein] (PMID 22403396)
- 7-hydroxystaurosporine inhibits the reaction [diepoxybutane results in increased expression of CHEK1 protein modified form] (PMID 25633853)
- 7-hydroxystaurosporine inhibits the reaction [Camptothecin results in increased expression of E2F1 mRNA] (PMID 22403396)
- 5-(4-ethylbenzylidene)-2-thioxothiazolidin-4-one promotes the reaction [7-hydroxystaurosporine inhibits the reaction [Progesterone results in increased expression of RRM2 mRNA]] (PMID 22403396)
- 7-hydroxystaurosporine inhibits the reaction [Camptothecin results in increased expression of RRM2 mRNA] (PMID 22403396)
- 7-hydroxystaurosporine inhibits the reaction [Camptothecin results in increased expression of RRM2 protein] (PMID 22403396)
- 7-hydroxystaurosporine inhibits the reaction [Progesterone results in increased expression of RRM2 mRNA] (PMID 22403396)
- 7-hydroxystaurosporine inhibits the reaction [Progesterone results in increased expression of RRM2 protein] (PMID 22403396)
- 7-hydroxystaurosporine promotes the reaction [Mifepristone inhibits the reaction [Progesterone results in increased expression of RRM2 protein]] (PMID 22403396)

Effects on cell and tissue processes:
- 7-hydroxystaurosporine inhibits the reaction [diepoxybutane results in increased mitotic G2 DNA damage checkpoint signaling], in Spermatocytes, Cell Line (PMID 25633853)
- [Methotrexate co-treated with 7-hydroxystaurosporine] results in increased positive regulation of apoptotic process, in Melanocytes, Cell Line, Tumor (PMID 22484375)
